# Trabectedin Action Pathway (SMP0126614, PW128216)

Organism: Homo sapiens
Category: Metabolite Pathway / Drug Action

## Compounds and other labels in the diagram
Apoptosis; Cell cycle; Guanine; Inhibition; Trabectedin

## Description
Trabectedin is an antineoplastic from the alkylating agent drug class. It is derived from a marine-derived antitumor molecule discovered in the Caribbean tunicate Ecteinascidia turbinata. This drug is indicated in the treatment of advanced soft tissue sarcoma (liposarcoma or leiomyosarcoma) in Europe, Russia, and South Korea. It is also approved as an orphan drug by the FDA for the treatment of soft tissue sarcomas and ovarian cancer. Trabectedin binds covalently to the DNA minor groove. This molecule binds and alkylates guanine bases to the N2 position with its two rings in its structure, causing the equivalent of a functional interstrand crosslink. The third ring protrudes from the DNA strand which lets it interact with nearby nuclear proteins. It affects various transcription factors involved in cell proliferation via the transcription-coupled nucleotide excision repair system (NER). With this mechanism of action, trabectedin blocks the cell cycle at the G2 phase, resulting in the apoptosis of the cancerous cell, This drug is administered as an intravenous injection.

## References
PMID 29126136, PMID 18021177, PMID 17927287, PMID 19515014, PMID 17154523